ACTG1 (actin, gamma 1)
Signalling relations curated in SPIKE. Organism: Homo sapiens.

Member of: Actin (family)
Upstream: E2F1 activates (+) ACTG1 by transcription regulation. Generated from Curie catalysis cre900 and reaction () [Calzone 2008, PMID 18319725]
Interacts with: NDRG1 (IP) [PMID 17220478]; VCL (IP) [PMID 16189514]; PRSS23 (IP) [PMID 16169070]; CHUK [PMID 14743216]; DISC1 (Y2H) [PMID 17043677]; ITGB3BP (Y2H) [PMID 16169070]; DSTN (IP) [PMID 16189514]; RIPK3 (IP) [PMID 14743216]; ADRM1 (IP) [PMID 16713569]; TAB2 [PMID 14743216]; ACTB (IP) [PMID 16189514]; CFL2 (IP) [PMID 16189514]; CFL1 (IP) [PMID 16189514, 16713569]; PFN2 (IP) [PMID 16169070]; NFKBIB [PMID 14743216]; NFKB1 (IP) [PMID 14743216]; NFKBIA [PMID 14743216]; NFKB2 (IP) [PMID 14743216]; MAP3K7 (IP) [PMID 14743216]; ATF7IP (Y2H) [PMID 15231748]; TNFRSF1A [PMID 14743216]; TNFRSF1B [PMID 14743216]; TRAF1 [PMID 14743216]; TRAF2 [PMID 14743216]; TRAF6 [PMID 14743216]
Interacts with: MAP3K1 [PMID 14743216]; MAP3K3 [PMID 14743216]; MPRIP [PMID 14743216]; RIPK2 [PMID 14743216]; IQGAP1 [PMID 9368021]; SH3GL2 (IP) [PMID 16169070, 16713569]; ST3GAL3 (IP) [PMID 16169070]; PTPRU (Y2H) [PMID 16169070]; MAP4K4 [PMID 14743216]; ACTG1 (Y2H) [PMID 16189514]; ACTG1 (Y2H) [PMID 16189514]; MAP3K14 (IP) [PMID 14743216]; IKBKE [PMID 14743216]; ANXA5 (IP) [PMID 16189514]; TRADD (IP) [PMID 14743216]; EIF6 (IP) [PMID 16169070]; RIPK1 (IP) [PMID 14743216]; IKBKB [PMID 14743216]; IKBKG [PMID 14743216]; HSP90AB1 (IP) [PMID 16263121]; PRIM1 [PMID 14743216]; RELB (IP) [PMID 14743216]; RELA (IP) [PMID 14743216]; RPAIN [PMID 14743216]; PTPRO (IP) [PMID 16169070]